SEED subsystem: Hydrogenases

Functional roles, each with the reactions it catalyses.

Coenzyme F420 hydrogenase beta subunit (FruB) (EC 1.12.98.1)
  rxn06299: Reduced coenzyme F420 => Coenzyme F420 + H2
Uptake hydrogenase large subunit (EC 1.12.99.6)
  rxn10117: 2 H+ [inside] + H2 [inside] + 2-Demethylmenaquinone 8 [inside] => 2 H+ [outside] + 2-Demethylmenaquinol 8 [inside]
  rxn10118: 2 H+ [inside] + H2 [inside] + Ubiquinone-8 [inside] => 2 H+ [outside] + Ubiquinol-8 [inside]
  rxn10119: 2 H+ [inside] + H2 [inside] + Menaquinone 8 [inside] => 2 H+ [outside] + Menaquinol 8 [inside]
Uptake hydrogenase small subunit precursor (EC 1.12.99.6)
  rxn10117: 2 H+ [inside] + H2 [inside] + 2-Demethylmenaquinone 8 [inside] => 2 H+ [outside] + 2-Demethylmenaquinol 8 [inside]
  rxn10118: 2 H+ [inside] + H2 [inside] + Ubiquinone-8 [inside] => 2 H+ [outside] + Ubiquinol-8 [inside]
  rxn10119: 2 H+ [inside] + H2 [inside] + Menaquinone 8 [inside] => 2 H+ [outside] + Menaquinol 8 [inside]
Ni,Fe-hydrogenase I cytochrome b subunit
  rxn10118: 2 H+ [inside] + H2 [inside] + Ubiquinone-8 [inside] => 2 H+ [outside] + Ubiquinol-8 [inside]

Class: Respiration > Electron donating reactions